Organism: Escherichia coli K-12
EC: 2.7.7.63

Reactions catalysed:
Lipoic Acid + Adenosine triphosphate => Lipoyl-AMP + Pyrophosphate
Lipoyl-AMP + apoprotein => Protein N6-(lipoyl)lysine + Adenosine monophosphate
(R)-lipoic acid + Adenosine triphosphate + Hydrogen Ion => Pyrophosphate + Lipoyl-AMP
Lipoyl-AMP + a [lipoyl-carrier protein]-L-lysine => Adenosine monophosphate + Hydrogen Ion + Protein N6-(lipoyl)lysine
Caprylic acid + Adenosine triphosphate + a [lipoyl-carrier protein]-L-lysine => Hydrogen Ion + Pyrophosphate + Adenosine monophosphate + Protein N6-(octanoyl)lysine
Protein N6-(octanoyl)lysine + 2 Reduced ferredoxin + 2 a sulfurated [sulfur carrier]  + 2 S-Adenosylmethionine => 2 L-Methionine + 2 5'-Deoxyadenosine + Oxidized ferredoxin + Protein N6-(lipoyl)lysine + an unsulfurated [sulfur carrier]

Function:
Involved in catalytic activity. Catalyzes both the ATP-dependent activation of exogenously supplied lipoate to lipoyl-AMP and the transfer of the activated lipoyl onto the lipoyl domains of lipoate-dependent enzymes. Is also able to catalyze very poorly the transfer of lipoyl and octanoyl moiety from their acyl carrier protein.

Enzyme or complex: lipoate---protein ligase (Lipoate-protein ligase A, lplA, UniProt P32099)